hydroxycinnamoyl-CoA:5-hydroxyanthranilate N-hydroxycinnamoyltransferase
Rhea reaction RHEA:66932

Enzyme classification: EC 2.3.1.302, hydroxycinnamoyl-CoA:5-hydroxyanthranilate N-hydroxycinnamoyltransferase
Equation: 5-hydroxyanthranilate + (E)-4-coumaroyl-CoA = avenanthramide A + CoA
Participants:
- 5-hydroxyanthranilate: CHEBI:167463; formula C7H6NO3, charge -1; SMILES Nc1ccc(O)cc1C(=O)[O-]
- (E)-4-coumaroyl-CoA [trans-4-coumaroyl-CoA(4−)]: CHEBI:85008; formula C30H38N7O18P3S, charge -4; SMILES CC(C)(COP(=O)([O-])OP(=O)([O-])OC[C@H]1O[C@@H](n2cnc3c(N)ncnc32)[C@H](O)[C@@H]1OP(=O)([O-])[O-])[C@@H](O)C(=O)NCCC(=O)NCCSC(=O)/C=C/c1ccc(O)cc1
- avenanthramide A [avenanthramide A(1−)]: CHEBI:167464; formula C16H12NO5, charge -1; SMILES O=C(/C=C/c1ccc(O)cc1)Nc1ccc(O)cc1C(=O)[O-]
- CoA [coenzyme A(4−)]: CHEBI:57287; formula C21H32N7O16P3S, charge -4; SMILES CC(C)(COP(=O)([O-])OP(=O)([O-])OC[C@H]1O[C@@H](n2cnc3c(N)ncnc32)[C@H](O)[C@@H]1OP(=O)([O-])[O-])[C@@H](O)C(=O)NCCC(=O)NCCS
Reaction SMILES (left to right): NC1=C(C(=O)[O-])C=C(O)C=C1.CC(C)(COP(=O)([O-])OP(=O)([O-])OC[C@H]1O[C@@H](N2C=NC3=C2N=CN=C3N)[C@H](O)[C@@H]1OP(=O)([O-])[O-])[C@@H](O)C(=O)NCCC(=O)NCCSC(=O)/C=C/C1=CC=C(O)C=C1>>O=C(/C=C/C1=CC=C(O)C=C1)NC1=CC=C(O)C=C1C(=O)[O-].CC(C)(COP(=O)([O-])OP(=O)([O-])OC[C@H]1O[C@@H](N2C=NC3=C2N=CN=C3N)[C@H](O)[C@@H]1OP(=O)([O-])[O-])[C@@H](O)C(=O)NCCC(=O)NCCS
Status: approved, chemically balanced.
Cross-references: MetaCyc RXN-21512

Enzymes curated in Swiss-Prot (2 proteins, 1 organisms):
- Avena sativa (Oat): HHT4, Hydroxycinnamoyl-CoA:5-hydroxyanthranilate N-hydroxycinnamoyltransferase HHT4 (A0A4Y5UJ70; physiological direction left-to-right; experimental; PMID:31394723); HHT1, Hydroxycinnamoyl-CoA:5-hydroxyanthranilate N-hydroxycinnamoyltransferase HHT1 (Q7XXP3; physiological direction left-to-right; experimental; PMID:31394723)

Literature: PMID:14714871, PMID:31394723
